Thiamine diphosphate biosynthesis in Porphyromonas gingivalis (strain ATCC 33277 / DSM 20709 / CIP 103683 / JCM 12257 / NCTC 11834 / 2561)

Class: Cofactor biosynthesis

Member: Phosphomethylpyrimidine synthase, gene thiC (PGN_0160), UniProt B2RH34, EC 4.1.99.17
  5-amino-1-(5-phospho-beta-D-ribosyl)imidazole + S-adenosyl-L-methionine = 4-amino-2-methyl-5-(phosphooxymethyl)pyrimidine + CO + 5'-deoxyadenosine + formate + L-methionine + 3 H(+) [RHEA:24840]
  Cofactors: [4Fe-4S] cluster
  Function: Catalyzes the synthesis of the hydroxymethylpyrimidine phosphate (HMP-P) moiety of thiamine from aminoimidazole ribotide (AIR) in a radical S-adenosyl-L-methionine (SAM)-dependent reaction.
  Evidence for the pathway: by sequence model
Member: Thiazole synthase, gene thiG (PGN_0158), UniProt B2RH32, EC 2.8.1.10
  [ThiS sulfur-carrier protein]-C-terminal-Gly-aminoethanethioate + 2-iminoacetate + 1-deoxy-D-xylulose 5-phosphate = [ThiS sulfur-carrier protein]-C-terminal Gly-Gly + 2-[(2R,5Z)-2-carboxy-4-methylthiazol-5(2H)-ylidene]ethyl phosphate + 2 H2O + H(+) [RHEA:26297]
  Location: Cytoplasm
  Evidence for the pathway: by sequence model
